Data on one enzyme class from the literature (BRENDA) (part 10 of 14)
Inhibitors (-) in Rattus norvegicus: diphenylene iodinium (significant suppression of release of reactive oxygen species in astrocytes caused by calcium ionophores or opsonized zymosan) [Liu 2005]; apocynin [Miller 2005, Chen 2007b, El-Benna 2010]; diphenylene iodinium [Miller 2005]; gp91ds-tat [Miller 2005]; tetramethylpyrazine (inhibits the induction of NAD(P)H oxidase activity by angiotensin II and the concomitant increase of intracellular reactive oxygen species levels and ERK phosphorylation) [Wong 2007a]; angiotensin (angiotensin-(1-7) decreases the elevated levels of renal NADPH oxidase activity and attenuates the activation of subunit NOX-4 gene expression in the diabetic hypertensive kidney. Angiotensin-(1-7) treatment increases sodium excretion but does not affect mean arterial pressure in diabetic hypertensive rats. The significant increase in urinary protein in the diabetic compared to control hypertensive rat is reduced by angiotensin-(1-7). Angiotensin-(1-7) treatment also attenuates the diabetes-induced increase in renal vascular responsiveness to endothelin-1, norepinephrine, and angiotensin II in hypertensive rats, but significantly increases the vasodilation of the renal artery of hypertensive and diabetic hypertensive rats to the vasodilator agonists) [Benter 2008]; apocynin (smoking impaires acetylcholine-induced relaxations of carotid arteries, which can be improved by the NAD(P)H oxidase inhibitor apocynin. Vascular mRNA expression of the proinflammatory cytokines IL-1, IL-6, and TNF-alpha and that of inducible nitric oxide synthase is significantly increased by both smoking and cigarette smoke extract exposure, which can be prevented by apocynin, diphenyleneiodinium, or scavenging of H2O2) [Orosz 2007]; diphenyleneiodonium (vascular mRNA expression of the proinflammatory cytokines IL-1, IL-6, and TNF-alpha and that of inducible nitric oxide synthase is significantly increased by both smoking and cigarette smoke extract exposure, which can be prevented by apocynin, diphenyleneiodinium, or scavenging of H2O2) [Orosz 2007]; apocynin (blocks up-regulation of epidermal growth factor receptor ligands and Akt activation by transforming growth factor-beta) [Murillo 2007]; diphenyleneiodonium (blocks up-regulation of epidermal growth factor receptor ligands and Akt activation by transforming growth factor-beta) [Murillo 2007]; rosuvastatin (rosuvastatin reduces systolic blood pressure in spontaneously hypertensive rats but does not change plasma lipid levels. Rosuvastatin treatment in spontaneously hypertensive rats significantly decreases reactive oxygen species levels, NAD(P)H activity in retinal ganglion cells, and increases retinal plasmalogen content in spontaneously hypertensive rats, but does not modify the electroretinogram response) [Sicard 2007]
Inhibitors (-) in Rattus norvegicus: apocynin (prevents inflammation-mediated toxicity to motor neurons induced by lipopolysaccharide) [Li 2008a]; apocynin (apocynin does not reduce arterial pressure acutely in spontaneously hpertensive rats when given orally over 1-week intervals or when given i.v. Apocynin potently inhibits granulocyte NADPH oxidase but not vascular NADPH-oxidase dependent oxygen radical formation unless exogenous peroxidase is added to vascular preparations. Apocynin dilates rat intrarenal and coronary arteries independently of pharmacological interventions that reduce vascular superoxide radical abundance and actions) [Schlueter 2008]; apocynin (inhibition of NAD(P)H oxidase in alveolar macrophage by apocynin results in down-regulation of arginase activity and decrease in arginase I mRNA) [Matthiesen 2008]; treatment of animals by oral administration of isoobtusilactone A for two weeks does not result in significant difference between control animals and treated animals with respect to the body weight gain, the body weight ratio of liver, spleen and kidney, haematological and clinical chemistry parameters [Chen 2007c]; 4-(2-aminoethyl)benzenesulfonyl fluoride (significantly reduces reactive oxygen species production, NADPH oxidase activity, and all the apoptotic events, and cell death induced by both 5 mM KCl and staurosporin) [Coyoy 2008]; diphenylene iodonium (significantly reduces reactive oxygen species production, NADPH oxidase activity, and all the apoptotic events, and cell death induced by both 5 mM KCl and staurosporin) [Coyoy 2008]; bilirubin (bilirubin concentration-dependently reduces NADPH oxidase-dependent superoxide production stimulated by angiotensin II in vascular smooth muscle cells) [Datla 2007b]; nitroglycerin (in rats treated with nitroglycerin for three days, superoxide production is increased in all aortic layers, while expression of isoforms nox1, nox2 and nox4 is significantly decreased. In vascular smooth muscle cells exposed to nitroglycerin for 6-24 h, NAD(P)H oxidase activity is increased, in spite of nox1 downregulation) [Szoecs 2007]; sinomenine (morphinan analog, inhibits NAD(P)H oxidase cytosolic subunit p47phox translocation to the cell membrane and thus reduces lipopolysaccharide-induced extracellular reactive oxygen species production. Protects neuron-glial cell cultures at both micro- and sub-picomolar concentrations against dopaminergic neuron death, but not protection is seen at nanomolar concentrations) [Qian 2007]
Inhibitors (-) in Rattus norvegicus: N-[2-(4-hydroxy-phenyl)-ethyl]-2-(2, 5-dimethoxy-phenyl)-3-(3-methoxy-4-hydroxy-phenyl)-acrylamide (i.e. FLZ, squamosamide derivative, mediates anti-inflammatory and neuroprotective effects in both lipopolysaccharide-and 1-methyl-4-phenylpyridinium-mediated models of Parkinson's disease. FLZ inhibits the translocation of the cytosolic subunit p47phox to the membrane and thus inhibits the activation of NAD(P)H oxidase) [Zhang 2008b]; gp91ds-tat (peptidyl inhibitor. Treatment of engineered tissue blocks of a chamber model significantly reduces the level of reactive oxygen species and retards the tissue formation process. Vessels in treated tissues have smaller lumens than control) [Hachisuka 2008]; apocynin (apocynin reduces avascularity and apoptosis in the oxygen-induced retinopathy model) [Saito 2007]; aminoethylbenzenesulfonylfluoride (treatment blocks the induction of reactive oxygen species production by the dopaminergic toxin MPP+. Co-treatment with inhibitors aminoethylbenzenesulfonylfluoride, apocynin, or diphenylene iodinium significantly suppresses MPP*-induced cell death and attenuates MPP*-induced increases in caspase-3 enzymatic activity) [Anantharam 2007]; apocynin (treatment blocks the induction of reactive oxygen species production by the dopaminergic toxin MPP+. Co-treatment with inhibitors aminoethylbenzenesulfonylfluoride, apocynin, or diphenylene iodinium significantly suppresses MPP*-induced cell death and attenuates MPP*-induced increases in caspase-3 enzymatic activity) [Anantharam 2007]; diphenylene iodonium (treatment blocks the induction of reactive oxygen species production by the dopaminergic toxin MPP+. Co-treatment with inhibitors aminoethylbenzenesulfonylfluoride, apocynin, or diphenylene iodinium significantly suppresses MPP*-induced cell death and attenuates MPP*-induced increases in caspase-3 enzymatic activity) [Anantharam 2007]; 4-(2-amino-ethyl)-benzolsulphonyl-fluoride [El-Benna 2010]; diphenylene iodonium [El-Benna 2010, Gao 2009]; trimer hydroxylated quinone is the major active compound in AOP-1, with strong inhibitory activity against vascular endothelial cell NADPH oxidase with an IC50 of 0.000031 mM at 22°C, pH not specified in the publication [El-Benna 2010]; VAS3947 (i.e. 3-benzyl-7-(2-oxazolyl)thio-1,2,3-triazolo[4,5-d]pyrimidine, specific low micromolar NADPH oxidase inhibitor) [El-Benna 2010]; diphenyleneiodonium (NAD(P)H oxidase inhibitor, complete inhibition at 0.001 mM) [Pan 2009]
Inhibitors (-) in Rattus norvegicus: apocynin (also named acetovanillone, 4'-hydroxy-3'-methoxyacetophenone) [Winiarska 2011]; mGluR5 activation inhibits microglial NADPH oxidase activity [Winiarska 2011]; diphenyleneiodonium [Morgan 2009, Feillet-Coudray 2009, Gupte 2010]; apocynin specific Nox inhibitor [Gupte 2010]; pg91ds-tat [Gupte 2010]
Function in Rattus norvegicus: physiological function (NADPH oxidase is a major source of reactive oxygen species in aortas of spontaneously hypertensive rats) [El-Benna 2010]; malfunction (the inhibition of NAD(P)H oxidase-dependent nuclear factor-kappa B signaling reduces the increase in monocyte chemoattractant protein-1 production by glomerular endothelial cells induced by angiotensin II) [Pan 2009]; physiological function (NAD(P)H oxidase is the major source of reactive oxygen species generation in the vasculature in response to high glucose and advanced glycation end-products. NAD(P)H oxidase in phagocytic cells releases reactive oxygen species as a defense against pathogens. Activation of NAD(P)H oxidase in diabetes leads to a cascade of reactive oxygen species production and impaired antioxidant defenses. In early stages of diabetes, NAD(P)H oxidase-derived reactive oxygen species may serve as intracellular mediators to regulate redox-sensitive transcription factors (e.g. Nrf2) involved in adaptive responses to oxidative stress) [Gao 2009]; malfunction (the inhibition of NADPH oxidase may contribute to lowered rate of renal gluconeogenesis, probably due to decreasing phosphoenolpyruvate carboxykinase activity) [Winiarska 2011]; physiological function (in skeletal muscle and in heart the NADPH oxidase system is mainly involved in oxidative stress) [Feillet-Coudray 2009]; physiological function (while macula densa cells express the NOX2 and NOX4 isoforms, NOX 2 is primarily responsible for NaCl-induced O2- generation) [Zhang 2009b]; physiological function NAD(P)H derived superoxide generation is the underlying cause of vasoactive dysfunction in hyperglycemic Goto-Kakizaki arteries [Gupte 2010]; malfunction (blockade of NAD(P)H oxidase with apocynin or superoxide dismutationwith PEG-SOD prevents the increment in superoxide and changes in P-eNOSThr495 observed during apamin and triarylmethane-34 application) [Gaete 2012]; metabolism (mechanisms involved in the control of NO production involving the enzyme, NADPHox-mediated superoxide formation is involved in the inhibition of NO production, overview) [Gaete 2012]; physiological function (blockade of small-conductance and intermediate-conductance Ca2+-activated K+ channels activates NAD(P)H oxidase-dependent superoxide formation, which leads to inhibition of NO release through P-eNOSThr495) [Gaete 2012]; physiological function (the enzyme plays a significant role in promoting post-injury inflammation after spinal cord injury) [Cooney 2014]
Expression in Rattus norvegicus: up-regulated (the level of p47phox protein, an NAD(P)H oxidase subunit, is increased by angiotensin II treatment (0.01 mM) with a peak being reached at 8 h. This increase is reduced by 0.001 mM diphenyleneiodonium and 0.001 mM telmisartan treatment) [Pan 2009]; down-regulated (adiponectin suppresses NADPH oxidase expression/activity) [Gao 2009]; up-regulated (tumor necrosis factor-alpha activates NADPH oxidase expression/activity. NAD(P)H oxidase is increased in the retina of diabetic rats) [Gao 2009]; NADPH oxidase expression (p22phox and p47phox) and NADPH oxidase-dependent superoxide anion production are not modified in 12 week high-fat highsucrose diet-fed rats [Feillet-Coudray 2009]; up-regulated (NOX2 and NOX4 activity is induced by 70 and 140 mM NaCl) [Zhang 2009b]; up-regulated (NADPH oxidase activity in the hippocampal CA1 region is significantly elevated in placebo versus sham control as early as 30 min after reperfusion, with peak NADPH oxidase activity levels observed at 3 h. 17Beta-estradiol attenuates NADPH oxidase activity in hippocampal CA1 after global cerebral ischemia) [Zhang 2009c]; hyperglycemia induces increases in NAD(P)H oxidase activity (up-regulated) [Gupte 2010]; down-regulated (losartan administration significantly reduces oxidative stress generation by decreasing NAD(P)H oxidase expression) [Polizio 2009]; up-regulated (a strong upregulation of NAD(P)H oxidase subunits p22phox and p47phox is observed in the hypertensive kidney of aortic coarcted rats) [Polizio 2009]; up-regulated (enzyme expression is upregulated in diabetes) [De Blasio 2017]; up-regulated (the enzyme is up-regulated after spinal cord injury) [Cooney 2014]
Localisation in Rattus norvegicus: apical plasma membrane [De Deken 2002]; endoplasmic reticulum (subunit p47phox, in dorsomedial nucleus tractus solitarius neurons of saline-treated animals. Administration of angiotensin over 7 days, which produces elevated systemic blood pressure, is associated with a redistribution of p47phox immunolabeling away from intracellular organelles in the distal dendritic compartment, and toward non-vesicular targets in less distal, intermediate areas of dorsomedial nucleus tractus solitarius neurons. Chronic administration of phenylephrine, which produces increases in systolic blood pressure, is associated with a repartitioning of p47phox immunolabeling away from intracellular organelles in distal dendritic areas, andtoward the plasma membrane of intermediate dendritic areas of dorsomedial nucleus tractus solitarius neurons) [Glass 2007]; plasmalemma (synaptic and extrasynaptic areas of the plasmalemma, localization of subunit p47phox, in dorsomedial nucleus tractus solitarius neurons of saline-treated animals. Chronic administration of phenylephrine, which produces increases in systolic blood pressure, is associated with a repartitioning of p47phox immunolabeling away from intracellular organelles in distal dendritic areas, and toward the plasma membrane of intermediate dendritic areas of dorsomedial nucleus tractus solitarius neurons) [Glass 2007]; membrane [Pan 2009, Gao 2009, Morgan 2009, Zhang 2009b, Zhang 2009c, Gupte 2010, Matsumoto 2014]
Source tissue in Rattus norvegicus: thyroid gland [De Deken 2002]; inner ear (cochlear and vestibular system, NOX3 is highly expressed in specific portions of the inner ear) [Banfi 2004b]; smooth muscle [Cheranov 2006]; astrocyte [Liu 2005]; artery (study on enzyme activity, function, and expression in cerebral and systemic arteries. Superoxide production from enzyme is 10- to 100fold greater in intracranial arteries, basilar and middle cerebral arteries than in aorta, carotid, renal or mesenteric arteries. Isoform Nox4 shows 10fold higher expression in the basilar arteries versus aorta, carotid and mesenteric arteries) [Miller 2005]; liver [Maia 2005, Chen 2007c, Feillet-Coudray 2009]; astrocyte (primary culture. Proliferation induced by fibrillar beta-amyloid peptide Abeta1-40 is mediated both by microglial release of TNF-alpha and by production of hydrogen peroxide by enzyme) [Jekabsone 2006]; glial cell (primary culture. Proliferation induced by fibrillar beta-amyloid peptide Abeta1-40 is mediated both by microglial release of TNF-alpha and by production of hydrogen peroxide by enzyme) [Jekabsone 2006]; aorta (cultured aortic smooth muscle cell) [Wong 2007a]; smooth muscle (cultured aortic smooth muscle cell) [Wong 2007a]; kidney (salt-sensitive rats consuming a low-salt diet exhibit significant increases in AT 1 receptor, cyclooxygenase-2, plasminogen activator inhibitor PAI and phospho-I kappaB in the kidney as compared to those found in salt-resistant rats. The high-salt diet results in severe hypertension and proteinuria in salt-sensitive but not salt-resistant rats, and marked elevations of renal tissue monocyte chemoattractant protein 1, p22phox, NADPH oxidase subunit 4, angiotensin-II-positive cell count, infiltrating T cells and macrophages and further increases in AT 1 receptor, cyclooxygenase-2, PAI-1 and phospho-IkappaB in the salt-sensitive group) [Chandramohan 2008]; kidney [Benter 2008, Chen 2007c, Polizio 2009]; artery (smoking impaires acetylcholine-induced relaxations of carotid arteries, which can be improved by the NAD(P)H oxidase inhibitor apocynin. Both smoking and in vitro cigarette smoke extract exposure significantly increase vascular superoxide anion production) [Orosz 2007]; muscle (increased superoxide anion generation is present both in endothelial and smooth muscle cells after cigarette smoke extract exposure) [Orosz 2007]; retina [Chen 2007b, Saito 2007, Gao 2009]; hepatocyte (fetal hepatocyte) [Murillo 2007]; retina (retinal ganglion cell reactive oxygen species and retinal NAD(P)H oxidase activity are higher in spontaneously hypertensive rats than in wild-type rats) [Sicard 2007]
Source tissue in Rattus norvegicus: brain [Campese 2007, Li 2008a, Qian 2007, Gao 2009]; pons (NAD(P)H oxidase is most abundant in the pons compared to other regions of the brain. Cytoplasmic superoxide dismutase is equally distributed among different regions but catalase and glutathione peroxidase are more abundant in pons, hypothalamus and medulla and less so in the cortex and cerebellum) [Campese 2007]; spinal cord (lumbal spinal cord slice) [Li 2008a]; macrophage (alveolar macrophages. Inhibition of NAD(P)H oxidase by apocynin results in down-regulation of arginase) [Matthiesen 2008]; neuron (dorsomedial nucleus tractus solitarius neuron. In small dendritic processes, both angiotensin II and phenylephrine produce a decrease in intracellular subunit p47phox labeling selectively in dorsomedial nucleus tractus solitarius neurons. In intermediate-size dendritic profiles in the dorsomedial nucleus tractus solitarius region only, there is an increase in p47phox labeling in response to each hypertensive agent, although these changes occurre in different subcellular compartments. There is an increase in non-vesicular labeling in response to angiotensin II, but an increase in surface labeling with phenylephrine) [Glass 2007]; kidney ((pro)renin receptor is constitutively expressed in renal glomeruli and tubules. Expression of the receptor is upregulated in diabetes via enhancement of angiotensin subtype 1 receptor-NADPH oxidase activity) [Siragy 2008]; renal artery ((pro)renin receptor is constitutively expressed in renal glomeruli and tubules. Expression of the receptor is upregulated in diabetes via enhancement of angiotensin subtype 1 receptor-NADPH oxidase activity) [Siragy 2008]; serum [Chen 2007c]; spleen [Chen 2007c, Gao 2009]; rostral ventrolateral medulla (microinjection of lipopolysaccharide bilaterally into the rostral ventrolateral medulla induces progressive hypotension, bradycardia, and reduction in sympathetic vasomotor outflow. This is accompanied by an increase in superoxide anion production for 60-240 min, alongside phosphorylation of subunits p47phox or p67phox, upregulation of gp91phox or p47phox protein, and increase in Rac-1 or NADPH oxidase activity during 60-120 min, and a depression of mitochondrial respiratory enzyme activity during 120-240 min. Inhibition of NADPH oxidase or knockdown of the gp91phox or p47phox gene blunts the early phase of 60-150 min, coenzyme Q10 or mitochondrial KATP channel inhibitor antagonizes the delayed phase of 120-240 min of lipopolysaccharide-nduced increase in superoxide anion production in rostral ventrolateral medulla and cardiovascular depression) [Sheh 2007]
Source tissue in Rattus norvegicus: vascular smooth muscle cell (primary cells. Glucose-mediated decreases in protein kinase G-I levels are inhibited by superoxide scavenger tempol or NAD(P)H oxidase inhibitors diphenylene iodonium or apocynin. High glucose exposure time-dependently increases superoxide production, which is abolished by tempol or apocynin treatment, but not by L-NAME, rotenone, or oxypurinol.Total protein levels and phosphorylated levels of subunit p47phox are increased after high glucose exposure. Transfection of cells with siRNA-p47phox abolishes glucose-induced superoxide production and restores protein kinase G-I protein levels) [Liu 2007b]; neuron (in primary cultures of cerebellar granule neuron, expression of the components of NADPH oxidase proteins, p40phox, p47phox and p67phox,and p22phox, as well as three homologues of the catalytic subunit, NOX1, 2, and 4) [Coyoy 2008]; aorta (aortas of transgenic rats harboring the mouse renin transgene exhibit greater NADPH oxidase activity, reactive oxygen species levels, C-reactive protein, tumor necrosis factor-alpha expression, apoptosis, and wall thickness, which are significantly attenuated by in vivo treatment with angiotensin type 1 receptor blockade by valsartan or the superoxide dismutase/catalase mimetic tempol) [Wei 2007]; smooth muscle (bilirubin concentration-dependently reduces NADPH oxidase-dependent superoxide production stimulated by angiotensin II in vascular smooth muscle cells) [Datla 2007b]; ganglion (dorsal root ganglion and sympathetic celiac ganglion. mRNA for the NAD(P)H oxidase subunits NOX1, NOX2, NOX4, p47phox, and p22phox is present in both celiac ganglion and dorsal root ganglion, mRNA for NOX4 is significantly higher in celiac ganglion than in dorsal root ganglion. Catalytic subunit p22phox mRNA and protein expression is greater in celiac ganglion of hypertensive rats but not in dorsal root ganglion. Subunit p47phox mRNA and protein, as well as Rac-1protein, are significantly decreased in hypertensive dorsal root ganglion but not in celiac ganglion. Subunit p47phox is translocated from cytoplasm to membrane in hypertensive celiac ganglion but not in hypertensive dorsal root ganglion) [Cao 2007]; kidney (intrarenal infusions of angiotensin II both in vitro and in vivo increase renal vascular resistance, and alpha2-adrenoceptor agonist UK14,304 enhances this response. The interaction between angiotensin II and UK14,304 is blocked by inhibitors of NAD(P)H oxidase) [Jackson 2008]
Source tissue in Rattus norvegicus: aortic smooth muscle cell (commercial preparation) [Szoecs 2007]; glial cell (neuron-glial cell culture) [Qian 2007]; glial cell (mesencephalic neuron-glial culture and reconstituted culture) [Zhang 2008b]; hippocampus (neuron-enriched hippocampal culture) [Park 2008]; glia (primary culture of mixed glia. Incubation of cultures in the presence of fibrillar amyloid beta1-42 induces the assembly and the activation of NADPH oxidase, and triggers the production of superoxide anion-derived reactive oxygen species. Pretreatment of microglia with melatonin dose-dependently prevents the activation of NADPH oxidase and decreases the production of reactive oxygen species. Melatonin inhibits the phosphorylation of the p47phox subunit of NADPH oxidase via a PI3K/Akt-dependent signalling pathway, blocks the translocation of p47phox and p67phox subunit to the membrane, down-regulates the binding of p47phox to gp91phox, and impairs the assembly of NADPH oxidase) [Zhou 2008]; chamber model using subcutaneous arteriovenous loop tissue [Hachisuka 2008]; N-27 cell (mesencephalic dopaminergic neuronal cells. Cells express key NAD(P)H oxidase subunits gp91phox and p67phox, and NAD(P)H oxidase are a key determinant of toxin MPP*-mediated dopaminergic degeneration) [Anantharam 2007]; fibroblast (L-carnitine inhibits angiotensin II increased NADPH oxidase activity and intracellular ROS levels in cardiac fibroblasts) [Chao 2010]; astrocyte (involvement of reactive oxygen species from NADPH oxidase in cytokine induction of secretory phospholipase A2-IIA in astrocytes) [Jensen 2009]; A7r5 cell [El-Benna 2010]; aorta [El-Benna 2010, Gupte 2010]; glomerular endothelial cell [Pan 2009]; aortic smooth muscle cell [Gao 2009]; bone [Gao 2009]; breast [Gao 2009]; colon [Gao 2009, Matsumoto 2014]; coronary artery endothelial cell [Gao 2009]; endothelium [Gao 2009]; eye [Gao 2009]; gastrointestinal tract [Gao 2009]; heart [Gao 2009]; inner ear [Gao 2009]; kidney (Nox4 is the predominant isoform expressed in renal cells) [Gao 2009]; lung [Gao 2009]; lymphoid tissue [Gao 2009]; ovary [Gao 2009]; phagocyte [Gao 2009]; placenta [Gao 2009]; prostate gland [Gao 2009]; salivary gland [Gao 2009]; skeletal muscle [Gao 2009, Feillet-Coudray 2009]; testis [Gao 2009]; thyroid [Gao 2009]; uterus [Gao 2009]; vasculature [Gao 2009]; brain cortex [Winiarska 2011]; microglial cell [Winiarska 2011]; pancreatic beta cell [Morgan 2009]; pancreatic islet [Morgan 2009]; gastrocnemius [Feillet-Coudray 2009]
Source tissue in Rattus norvegicus: heart (left ventricle) [Feillet-Coudray 2009]; macula densa (NOX2 and NOX4 are the main isoforms present in macula densa cells) [Zhang 2009b]; MMDD-1 cell [Zhang 2009b]; renal epithelium [Zhang 2009b]; hippocampus [Zhang 2009c]; astrocyte (isoforms NOX2 and NOX4) [Cooney 2014]; macrophage (isoforms NOX2 and NOX4) [Cooney 2014]; microglial cell (isoforms NOX2 and NOX4) [Cooney 2014]; neuron (isoforms NOX2 and NOX3) [Cooney 2014]
Post-translational modification in Rattus norvegicus: glycoprotein [Matsumoto 2014]

Enzyme: EC 1.6.3.1: NAD(P)H oxidase (H2O2-forming).

References:
[De Deken 2002] De Deken, X.; Wang, D.; Dumont, J.E.; Miot, F. Characterization of ThOX proteins as components of the thyroid H2O2-generating system (2002), Exp. Cell Res., 273, 187-196.
[Banfi 2004b] Banfi, B.; Malgrange, B.; Knisz, J.; Steger, K.; Dubois-Dauphin, M.; Krause, K.H. NOX3, a superoxide-generating NADPH oxidase of the inner ear (2004), J. Biol. Chem., 279, 46065-46072.
[Cheranov 2006] Cheranov, S.Y.; Jaggar, J.H. TNF-alpha dilates cerebral arteries via NAD(P)H oxidase-dependent Ca2+ spark activation (2006), Am. J. Physiol., 290, C964-C971.
[Liu 2005] Liu, Q.; Kang, J.; Zheng, R. NADPH oxidase produces reactive oxygen species and maintains survival of rat astrocytes (2005), Cell Biochem. Funct., 23, 93-100.
[Miller 2005] Miller, A.A.; Drummond, G.R.; Schmidt, H.H.; Sobey, C.G. NADPH oxidase activity and function are profoundly greater in cerebral versus systemic arteries (2005), Circ. Res., 97, 1055-1062.
[Maia 2005] Maia, L.; Vala, A.; Mira, L. NADH oxidase activity of rat liver xanthine dehydrogenase and xanthine oxidase-contribution for damage mechanisms (2005), Free Radic. Res., 39, 979-986.
[Jekabsone 2006] Jekabsone, A.; Mander, P.K.; Tickler, A.; Sharpe, M.; Brown, G.C. Fibrillar beta-amyloid peptide Abeta1-40 activates microglial proliferation via stimulating TNF-alpha release and H2O2 derived from NADPH oxidase: a cell culture study (2006), J. Neuroinflammation, 3, 24.
[Wong 2007a] Wong, K.L.; Wu, K.C.; Wu, R.S.; Chou, Y.H.; Cheng, T.H.; Hong, H.J. Tetramethylpyrazine inhibits angiotensin II-increased NAD(P)H oxidase activity and subsequent proliferation in rat aortic smooth muscle cells (2007), Am. J. Chin. Med., 35, 1021-1035.
[Chandramohan 2008] Chandramohan, G.; Bai, Y.; Norris, K.; Rodriguez-Iturbe, B.; Vaziri, N.D. Effects of dietary salt on intrarenal angiotensin system, NAD(P)H oxidase, COX-2, MCP-1 and PAI-1 expressions and NF-kappaB activity in salt-sensitive and -resistant rat kidneys (2008), Am. J. Nephrol., 28, 158-167.
[Benter 2008] Benter, I.F.; Yousif, M.H.; Dhaunsi, G.S.; Kaur, J.; Chappell, M.C.; Diz, D.I. Angiotensin-(1-7) prevents activation of NADPH oxidase and renal vascular dysfunction in diabetic hypertensive rats (2008), Am. J. Nephrol., 28, 25-33.
[Orosz 2007] Orosz, Z.; Csiszar, A.; Labinskyy, N.; Smith, K.; Kaminski, P.M.; Ferdinandy, P.; Wolin, M.S.; Rivera, A.; Ungvari, Z. Cigarette smoke-induced proinflammatory alterations in the endothelial phenotype: role of NAD(P)H oxidase activation (2007), Am. J. Physiol. Heart Circ. Physiol., 292, H130-H139.
[Chen 2007b] Chen, P.; Guo, A.M.; Edwards, P.A.; Trick, G.; Scicli, A.G. Role of NADPH oxidase and ANG II in diabetes-induced retinal leukostasis (2007), Am. J. Physiol. Regul. Integr. Comp. Physiol., 293, R1619-R1629.
[Murillo 2007] Murillo, M.M.; Carmona-Cuenca, I.; Del Castillo, G.; Ortiz, C.; Roncero, C.; Sanchez, A.; Fernandez, M.; Fabregat, I. Activation of NADPH oxidase by transforming growth factor-beta in hepatocytes mediates up-regulation of epidermal growth factor receptor ligands through a nuclear factor-kappaB-dependent mechanism (2007), Biochem. J., 405, 251-259.
[Sicard 2007] Sicard, P.; Acar, N.; Gregoire, S.; Lauzier, B.; Bron, A.M.; Creuzot-Garcher, C.; Bretillon, L.; Vergely, C.; Rochette, L. Influence of rosuvastatin on the NAD(P)H oxidase activity in the retina and electroretinographic response of spontaneously hypertensive rats (2007), Br. J. Pharmacol., 151, 979-986.
[Campese 2007] Campese, V.M.; Sindhu, R.K.; Ye, S.; Bai, Y.; Vaziri, N.D.; Jabbari, B. Regional expression of NO synthase, NAD(P)H oxidase and superoxide dismutase in the rat brain (2007), Brain Res., 1134, 27-32.
[Li 2008a] Li, B.; Guo, Y.S.; Sun, M.M.; Dong, H.; Wu, S.Y.; Wu, D.X.; Li, C.Y. The NADPH oxidase is involved in lipopolysaccharide-mediated motor neuron injury (2008), Brain Res., 1226, 199-208.
[Schlueter 2008] Schlueter, T.; Steinbach, A.C.; Steffen, A.; Rettig, R.; Grisk, O. Apocynin-induced vasodilation involves Rho kinase inhibition but not NADPH oxidase inhibition (2008), Cardiovasc. Res., 80, 271-279.
[Matthiesen 2008] Matthiesen, S.; Lindemann, D.; Warnken, M.; Juergens, U.R.; Racke, K. Inhibition of NADPH oxidase by apocynin inhibits lipopolysaccharide (LPS) induced up-regulation of arginase in rat alveolar macrophages (2008), Eur. J. Pharmacol., 579, 403-410.
[Glass 2007] Glass, M.J.; Chan, J.; Frys, K.A.; Oselkin, M.; Tarsitano, M.J.; Iadecola, C.; Pickel, V.M. Changes in the subcellular distribution of NADPH oxidase subunit p47phox in dendrites of rat dorsomedial nucleus tractus solitarius neurons in response to chronic administration of hypertensive agents (2007), Exp. Neurol., 205, 383-395.
[Siragy 2008] Siragy, H.M.; Huang, J. Renal (pro)renin receptor upregulation in diabetic rats through enhanced angiotensin AT1 receptor and NADPH oxidase activity (2008), Exp. Physiol., 93, 709-714.
[Chen 2007c] Chen, C.Y.; Liu, T.Z.; Chen, C.H.; Wu, C.C.; Cheng, J.T.; Yiin, S.J.; Shih, M.K.; Wu, M.J.; Chern, C.L. Isoobtusilactone A-induced apoptosis in human hepatoma Hep G2 cells is mediated via increased NADPH oxidase-derived reactive oxygen species (ROS) production and the mitochondria-associated apoptotic mechanisms (2007), Food Chem. Toxicol., 45, 1268-1276.
[Sheh 2007] Sheh, Y.L.; Hsu, C.; Chan, S.H.; Chan, J.Y. NADPH oxidase- and mitochondrion-derived superoxide at rostral ventrolateral medulla in endotoxin-induced cardiovascular depression (2007), Free Radic. Biol. Med., 42, 1610-1623.
[Liu 2007b] Liu, S.; Ma, X.; Gong, M.; Shi, L.; Lincoln, T.; Wang, S. Glucose down-regulation of cGMP-dependent protein kinase I expression in vascular smooth muscle cells involves NAD(P)H oxidase-derived reactive oxygen species (2007), Free Radic. Biol. Med., 42, 852-863.
[Coyoy 2008] Coyoy, A.; Valencia, A.; Guemez-Gamboa, A.; Moran, J. Role of NADPH oxidase in the apoptotic death of cultured cerebellar granule neurons (2008), Free Radic. Biol. Med., 45, 1056-1064.
[Wei 2007] Wei, Y.; Whaley-Connell, A.T.; Chen, K.; Habibi, J.; Uptergrove, G.M.; Clark, S.E.; Stump, C.S.; Ferrario, C.M.; Sowers, J.R. NADPH oxidase contributes to vascular inflammation, insulin resistance, and remodeling in the transgenic (mRen2) rat (2007), Hypertension, 50, 384-391.
[Datla 2007b] Datla, S.R.; Dusting, G.J.; Mori, T.A.; Taylor, C.J.; Croft, K.D.; Jiang, F. Induction of heme oxygenase-1 in vivo suppresses NADPH oxidase derived oxidative stress (2007), Hypertension, 50, 636-642.
[Cao 2007] Cao, X.; Dai, X.; Parker, L.M.; Kreulen, D.L. Differential regulation of NADPH oxidase in sympathetic and sensory ganglia in deoxycorticosterone acetate salt hypertension (2007), Hypertension, 50, 663-671.
[Jackson 2008] Jackson, E.K.; Gillespie, D.G.; Zhu, C.; Ren, J.; Zacharia, L.C.; Mi, Z. Alpha2-adrenoceptors enhance angiotensin II-induced renal vasoconstriction: role for NADPH oxidase and RhoA (2008), Hypertension, 51, 719-726.
[Szoecs 2007] Szoecs, K.; Lassegue, B.; Wenzel, P.; Wendt, M.; Daiber, A.; Oelze, M.; Meinertz, T.; Muenzel, T.; Baldus, S. Increased superoxide production in nitrate tolerance is associated with NAD(P)H oxidase and aldehyde dehydrogenase 2 downregulation (2007), J. Mol. Cell. Cardiol., 42, 1111-1118.
[Qian 2007] Qian, L.; Xu, Z.; Zhang, W.; Wilson, B.; Hong, J.S.; Flood, P.M. Sinomenine, a natural dextrorotatory morphinan analog, is anti-inflammatory and neuroprotective through inhibition of microglial NADPH oxidase (2007), J. Neuroinflammation, 4, 23.
[Zhang 2008b] Zhang, D.; Hu, X.; Wei, S.; Liu, J.; Gao, H.; Qian, L.; Wilson, B.; Liu, G.; Hong, J. Squamosamide derivative FLZ protects dopaminergic neurons against inflammation-mediated neurodegeneration through the inhibition of NADPH oxidase activity (2008), J. Neuroinflammation, 5, 21.
[Park 2008] Park, K.W.; Jin, B.K. Thrombin-induced oxidative stress contributes to the death of hippocampal neurons: role of neuronal NADPH oxidase (2008), J. Neurosci. Res., 86, 1053-1063.
[Zhou 2008] Zhou, J.; Zhang, S.; Zhao, X.; Wei, T. Melatonin impairs NADPH oxidase assembly and decreases superoxide anion production in microglia exposed to amyloid-beta(1-42) (2008), J. Pineal Res., 45, 157-165.
[Hachisuka 2008] Hachisuka, H.; Dusting, G.J.; Abberton, K.M.; Morrison, W.A.; Jiang, F. Role of NADPH oxidase in tissue growth in a tissue engineering chamber in rats (2008), J. Tissue Eng. Regen. Med., 2, 430-435.
[Saito 2007] Saito, Y.; Geisen, P.; Uppal, A.; Hartnett, M.E. Inhibition of NAD(P)H oxidase reduces apoptosis and avascular retina in an animal model of retinopathy of prematurity (2007), Mol. Vis., 13, 840-853.
[Anantharam 2007] Anantharam, V.; Kaul, S.; Song, C.; Kanthasamy, A.; Kanthasamy, A.G. Pharmacological inhibition of neuronal NADPH oxidase protects against 1-methyl-4-phenylpyridinium (MPP+)-induced oxidative stress and apoptosis in mesencephalic dopaminergic neuronal cells (2007), Neurotoxicology, 28, 988-997.
[Chao 2010] Chao, H.H.; Chen, C.H.; Liu, J.C.; Lin, J.W.; Wong, K.L.; Cheng, T.H. L-Carnitine attenuates angiotensin II-induced proliferation of cardiac fibroblasts: role of NADPH oxidase inhibition and decreased sphingosine-1-phosphate generation (2010), J. Nutr. Biochem., 21, 580-588.
[Jensen 2009] Jensen, M.D.; Sheng, W.; Simonyi, A.; Johnson, G.S.; Sun, A.Y.; Sun, G.Y. Involvement of oxidative pathways in cytokine-induced secretory phospholipase A2-IIA in astrocytes (2009), Neurochem. Int., 55, 362-368.
[El-Benna 2010] El-Benna, J.; Dang, P.M.; Perianin, A. Peptide-based inhibitors of the phagocyte NADPH oxidase (2010), Biochem. Pharmacol., 80, 778-785.
[Pan 2009] Pan, Q.; Yang, X.H.; Cheng, Y.X. Angiotensin II stimulates MCP-1 production in rat glomerular endothelial cells via NAD(P)H oxidase-dependent nuclear factor-kappa B signaling (2009), Braz. J. Med. Biol. Res., 42, 531-536.
[Gao 2009] Gao, L.; Mann, G.E. Vascular NAD(P)H oxidase activation in diabetes: a double-edged sword in redox signalling (2009), Cardiovasc. Res., 82, 9-20.
[Winiarska 2011] Winiarska, K.; Grabowski, M.; Rogacki, M.K. Inhibition of renal gluconeogenesis contributes to hypoglycaemic action of NADPH oxidase inhibitor, apocynin (2011), Chem. Biol. Interact., 189, 119-126.
[Morgan 2009] Morgan, D.; Rebelato, E.; Abdulkader, F.; Graciano, M.F.; Oliveira-Emilio, H.R.; Hirata, A.E.; Rocha, M.S.; Bordin, S.; Curi, R.; Carpinelli, A.R. Association of NAD(P)H oxidase with glucose-induced insulin secretion by pancreatic beta-cells (2009), Endocrinology, 150, 2197-2201.
[Feillet-Coudray 2009] Feillet-Coudray, C.; Sutra, T.; Fouret, G.; Ramos, J.; Wrutniak-Cabello, C.; Cabello, G.; Cristol, J.P.; Coudray, C. Oxidative stress in rats fed a high-fat high-sucrose diet and preventive effect of polyphenols: Involvement of mitochondrial and NAD(P)H oxidase systems (2009), Free Radic. Biol. Med., 46, 624-632.
[Zhang 2009b] Zhang, R.; Harding, P.; Garvin, J.L.; Juncos, R.; Peterson, E.; Juncos, L.A.; Liu, R. Isoforms and functions of NAD(P)H oxidase at the macula densa (2009), Hypertension, 53, 556-563.
[Zhang 2009c] Zhang, Q.G.; Raz, L.; Wang, R.; Han, D.; De Sevilla, L.; Yang, F.; Vadlamudi, R.K.; Brann, D.W. Estrogen attenuates ischemic oxidative damage via an estrogen receptor alpha-mediated inhibition of NADPH oxidase activation (2009), J. Neurosci., 29, 13823-13836.
[Gupte 2010] Gupte, S.; Labinskyy, N.; Gupte, R.; Csiszar, A.; Ungvari, Z.; Edwards, J.G. Role of NAD(P)H oxidase in superoxide generation and endothelial dysfunction in Goto-Kakizaki (GK) rats as a model of nonobese NIDDM (2010), PLoS ONE, 5, e11800.
[Polizio 2009] Polizio, A.H.; Balestrasse, K.B.; Gornalusse, G.G.; Gorzalczany, S.B.; Santa-Cruz, D.M.; Yannarelli, G.G.; Pena, C.; Tomaro, M.L. Losartan exerts renoprotection through NAD(P)H oxidase downregulation in a renovascular model of hypertension (2009), Regul. Pept., 156, 28-33.
[Gaete 2012] Gaete, P.S.; Lillo, M.A.; Ardiles, N.M.; Perez, F.R.; Figueroa, X.F. Ca2+-activated K+ channels of small and intermediate conductance control eNOS activation through NAD(P)H oxidase (2012), Free Radic. Biol. Med., 52, 860-870.
[De Blasio 2017] De Blasio, M.J.; Ramalingam, A.; Cao, A.H.; Prakoso, D.; Ye, J.M.; Pickering, R.; Watson, A.M.D.; de Haan, J.B.; Kaye, D.M.; Ritchie, R.H. The superoxide dismutase mimetic tempol blunts diabetes-induced upregulation of NADPH oxidase and endoplasmic reticulum stress in a rat model of diabetic nephropathy (2017), Eur. J. Pharmacol., 807, 12-20 .
[Matsumoto 2014] Matsumoto, M.; Katsuyama, M.; Iwata, K.; Ibi, M.; Zhang, J.; Zhu, K.; Nauseef, W.M.; Yabe-Nishimura, C. Characterization of N-glycosylation sites on the extracellular domain of NOX1/NADPH oxidase (2014), Free Radic. Biol. Med., 68, 196-204 .
[Cooney 2014] Cooney, S.J.; Zhao, Y.; Byrnes, K.R. Characterization of the expression and inflammatory activity of NADPH oxidase after spinal cord injury (2014), Free Radic. Res., 48, 929-939 .